SLC25A48-AS1 (Homo sapiens): relations recorded in Comparative Toxicogenomics Database

SLC25A48-AS1 is affected by Lactic Acid [PMID 30851411]; benzo[a]pyrene [PMID 27901495].